MNXR147723: 2,3-Dehydroacyl-CoA:sn-glycerol-3-phosphate O-acyltransferase

Reaction: sn-glycerol 3-phosphate (MNXM66) + Dehydroacyl-CoA (MNXM741125) = CoA (MNXM727276) + 1-Acyl-sn-glycerol 3-phosphate (MNXM728511)
Not balanced or not checked.
EC numbers: 2.3.1.15 (glycerol-3-phosphate 1-O-acyltransferase)

The same reaction in each source database:
- ModelSEED rxn06191 (2,3-Dehydroacyl-CoA:sn-glycerol-3-phosphate O-acyltransferase; R02617): Glycerol-3-phosphate + Dehydroacyl-CoA = CoA + 1-Acyl-sn-glycerol 3-phosphate
